Candidate Homo sapiens genes, from OCR of the figure and alias matching: IRS2, RS1, PTEN, PDK1, MAP4K3, IPMK, TSC2, DEPTOR, ATG101, ATG13, ULK1, AMBRA1, UVRAG, ATG14, PIK3C3, BAD, BNIP3, TFEB

Caption: Regulation of autophagy by amino acids. Autophagosome formation is regulated by two major modulators of autophagy, the MTORC1 and PIK3C3 complexes, which integrate amino acid signaling. Under fed conditions, when MTORC1 is fully active, MTORC1 downregulates autophagy by phosphorylating ULK1 and ATG13, which inhibits the ULK1 complex. MTORC1 also inhibits the synthesis of ATG proteins and the synthesis of proteins involved in the biogenesis of lysosomes at the transcription level, by preventing the translocation of TFEB to the nucleus. MTORC1 is activated in two ways: first, by insulin/growth factor signaling which involves PIK3C1, PDK1, PKB and TSC1/TSC2 as signaling components, and second, by amino acids through the Rag GTPases. To be active, MTORC1 has to localize at the lysosomal membrane, where its co-activator RhebGTP resides. In response to amino acids, Rag promotes the translocation of MTORC1 to the lysosomal membrane and its consecutive activation. Rag proteins are heterodimers of two subunits: RagA/B and RagC/D in which RagA/B is linked to GTP and RagC/D to GDP in the most active form of the dimer. The Rag GTPases are regulated by the v-ATPase, Ragulator and leucyl-tRNA synthetase (LRS). The nucleotide status of RagA/B and of RagC/D is regulated by GATOR and folliculin, respectively (not shown in the figure, for the purpose of clarity; see main text). In response to a rise in the intralysosomal pool of amino acids, the v-ATPase, present in the lysosomal membrane, changes its conformation and recruits Ragulator which displays a guanine nucleotide exchange factor (GEF) activity toward RagA/B. This results in the formation of RagA/BGTP and the activation of MTORC1. In this mechanism, the transporter PAT1, responsible for the efflux of amino acids from the lysosome, controls the concentration of amino acids in the lysosomal lumen and thus the extent of MTORC1 activation. In the presence of cytosolic leucine, binding of leucine to LRS reveals its GTPase-activating protein (GAP) activity toward RagC/D, resulting in the formation of RagC/DGDP and activation of MTORC1. The activity of Rag is also promoted by glutamate dehydrogenase (GDH). This mitochondrial enzyme, which plays a central role in amino acid catabolism, is allosterically activated by leucine. The production of 2-oxoglutarate by GDH may stimulate the loading of RagB with GTP. GDH may also activate MTORC1, and inhibit autophagy, through other distinct mechanisms. (1) The production of NAD(P)H by GDH may lead to the reduction of ROS, a potent activator of autophagy which acts through MTORC1-dependent and MTORC1-independent pathways (i.e., by inhibiting MTORC1 and PKB and by activating AMPK and ATG4). In addition to NAD(P)H, 2-oxoglutarate can also act as a scavenger of ROS, which oxidizes 2-oxoglutarate to succinate non-enzymatically. (2) The production of 2-oxoglutarate by GDH replenishes the citric acid cycle intermediates, increases the rate of ATP production and inhibits AMPK. The fall in AMPK activity may inhibit autophagy by MTORC1-dependent and MTORC1-independent mechanisms (i.e., by inhibition of TSC1/TSC2, stimulation of MTORC1 and inhibition of the ULK1 complex and of Beclin1). Probably acting in parallel with the Rag GTPase pathway, MAP4K3 and IPMK are other proteins involved in the regulation of MTORC1 by amino acids. The extracellular pool of amino acids may be sensed by the plasma membrane amino acid receptor T1R1/T1R3, which regulates MTORC1 and autophagy. The other major protein complexes controlling autophagy contain the Beclin1 protein. The core proteins of these two complexes are Beclin1, PIK3C3 and PIK3R4. When associated with ATG14 and AMBRA1, Beclin1 stimulates the early steps of autophagosome formation, downstream of the ULK1 complex. When associated with UVRAG, Beclin1 is mainly involved in the formation and maturation of autophagosomes. In response to amino acids, the protein kinase JNK1 becomes inhibited, leading to the formation of a stable complex between Beclin1 and Bcl-2 which sequesters Beclin1 and results in inhibition of autophagy. Beclin1 is also inhibited by PKB-dependent phosphorylation, which likewise inhibits autophagy. Long-term regulation of autophagy by PKB occurs by phosphorylation of FoxO3, another transcription factor (in addition to TFEB) responsible for the synthesis of ATG proteins. For further details, see main text. For reasons of clarity, the control of the inhibitory acetylation of ATG proteins by mitochondrial amino acid catabolism, which increases the concentration of acetyl CoA in the cytosol, is not indicated in the figure
Paper: Regulation of autophagy by amino acids and MTOR-dependent signal transduction. Alfred J. Meijer, et al. Amino Acids. 2015;47:2037-2063. PMC4580722, F2
Pathway figure: Regulation of autophagy by amino acids
